BioModels BIOMD0000000907: HeberleRazquinNavas2019 - The PI3K and MAPK/p38 pathways control stress granuleassembly in a hierarchical manner model 3

Organism: Homo sapiens
Publication: PMID 30923191

All cells and organisms exhibit stress-coping mechanisms toensure survival. Cytoplasmic protein-RNA assemblies termedstress granules are increasingly recognized to promote cellularsurvival under stress. Thus, they might represent tumor vul-nerabilities that are currently poorly explored. The translation-inhibitory eIF2αkinases are established as main drivers ofstress granule assembly. Using a systems approach, we identifythe translation enhancers PI3K and MAPK/p38 as pro-stress-granule-kinases. They act through the metabolic master regu-lator mammalian target of rapamycin complex 1 (mTORC1) topromote stress granule assembly. When highly active, PI3K is themain driver of stress granules; however, the impact of p38becomes apparent as PI3K activity declines. PI3K and p38 thusact in a hierarchical manner to drive mTORC1 activity and stressgranule assembly. Of note, this signaling hierarchy is also presentin human breast cancer tissue. Importantly, only the recognition ofthe PI3K-p38 hierarchy under stress enabled the discovery of p38’srole in stress granule formation. In summary, we assign a new pro-survival function to the key oncogenic kinases PI3K and p38, as theyhierarchically promote stress granule formation

Compartments: default (size 1)

Species
- X1_0: initial 1
- X1_1: initial 0
- X2_0: initial 10
- X2_1: initial 0
- X2_2: initial 0.000222472
- X4_0: initial 1
- X4_1: initial 0
- X5_0: initial 10
- X5_1: initial 0
- X8_0: initial 1.00695e-05
- X8_1: initial 0.156264
- X8_2: initial 0.00105018
- X8_3: initial 0
- X9_0: initial 2.67747
- X9_2: initial 0.0119987
- X10_0: initial 0.00429916
- X10_1: initial 0.13621
- X10_2: initial 0.00138421
- X10_3: initial 0
- X11_0: initial 0.133372
- X11_1: initial 0.00128923
- X11_2: initial 0.00273944
- X11_3: initial 0
- X12_0: initial 3.41855
- X12_1: initial 0.407625
- Akt_pT308_obs: initial 0.241624; fixed
- Akt_pS473_obs: initial 0.0125246; fixed
- TSC1_TSC2_pT1462_obs: initial 0.0325584; fixed
- PRAS40_pT246_obs: initial 0.0140019; fixed
- PRAS40_pS183_obs: initial 0.542698; fixed
- fourEBP1_pT37_46_obs: initial 0.406274; fixed
- p70_S6K_pT389_obs: initial 0.110952; fixed
- p70_S6K_pT229_obs: initial 0.204747; fixed
- IRS1_pS636-639_obs: symbol IRS1_pS636_639_obs; initial 0.221898; fixed

Reactions
1. reaction1: (nothing) => X1_0
   modifiers: X1_0, X1_1 (raises the rate)
   rate = default * Function_for_reaction1_0(X1_0, X1_1, Y1, default)
2. reaction2: (nothing) => X1_1
   modifiers: X1_0, X1_1
   rate = default * Function_for_reaction2_0(X1_0, X1_1, Y1, default)
3. reaction3: (nothing) => X2_0
   modifiers: X11_1, X11_3, X1_1, X2_0, X2_2
   rate = default * Function_for_reaction3_0(X11_1, X11_3, X1_1, X2_0, X2_2, a1_X2_0, b_X2_2, default)
4. reaction4: (nothing) => X2_1
   modifiers: X11_1 (lowers the rate), X11_3 (lowers the rate), X1_1 (raises the rate), X2_0 (raises the rate), X2_1
   rate = default * Function_for_reaction4_0(X11_1, X11_3, X1_1, X2_0, X2_1, default)
5. reaction5: (nothing) => X2_2
   modifiers: X11_1 (raises the rate), X11_3 (raises the rate), X2_0 (raises the rate), X2_1 (raises the rate), X2_2
   rate = default * Function_for_reaction5_0(X11_1, X11_3, X2_0, X2_1, X2_2, a1_X2_0, b_X2_2, default)
6. reaction6: (nothing) => X4_0
   modifiers: X2_1, X4_0, X4_1 (raises the rate)
   rate = default * Function_for_reaction6_0(X2_1, X4_0, X4_1, Y3, Y4, a_X4_0, b_X4_1, default, k_stress_1)
7. reaction7: (nothing) => X4_1
   modifiers: X2_1, X4_0, X4_1
   rate = default * Function_for_reaction7_0(X2_1, X4_0, X4_1, Y3, Y4, a_X4_0, b_X4_1, default, k_stress_1)
8. reaction8: (nothing) => X5_0
   modifiers: X4_1, X5_0, X5_1
   rate = default * Function_for_reaction8_0(X4_1, X5_0, X5_1, a_X5_0, b_X5_1, default)
9. reaction9: (nothing) => X5_1
   modifiers: X4_1 (raises the rate), X5_0 (raises the rate), X5_1
   rate = default * Function_for_reaction9_0(X4_1, X5_0, X5_1, a_X5_0, b_X5_1, default)
10. reaction10: (nothing) => X8_0
   modifiers: X4_1 (lowers the rate), X5_1 (lowers the rate), X8_0, X8_1 (raises the rate), X8_2 (raises the rate)
   rate = default * Function_for_reaction10_0(X4_1, X5_1, X8_0, X8_1, X8_2, Y3, Y5, a1_X8_0, a2_X8_0, b_X8_1, b_X8_2, default, k_stress_2)
11. reaction11: (nothing) => X8_1
   modifiers: X4_1, X5_1, X8_0, X8_1, X8_3
   rate = default * Function_for_reaction11_0(X4_1, X5_1, X8_0, X8_1, X8_3, Y5, a1_X8_0, b_X8_1, b_X8_2, default)
12. reaction12: (nothing) => X8_2
   modifiers: X4_1 (raises the rate), X5_1 (lowers the rate), X8_0 (raises the rate), X8_2, X8_3 (raises the rate)
   rate = default * Function_for_reaction12_0(X4_1, X5_1, X8_0, X8_2, X8_3, Y3, Y5, a2_X8_0, b_X8_1, b_X8_2, default, k_stress_2)
13. reaction13: (nothing) => X8_3
   modifiers: X4_1, X5_1, X8_1, X8_2, X8_3
   rate = default * Function_for_reaction13_0(X4_1, X5_1, X8_1, X8_2, X8_3, Y5, a1_X8_0, a2_X8_0, b_X8_1, b_X8_2, default)
14. reaction14: (nothing) => X9_0
   modifiers: X8_1, X8_3, X9_0, X9_2
   rate = default * Function_for_reaction14_0(X8_1, X8_3, X9_0, X9_2, a2_X9_0, b_X9_2, default)
15. reaction15: (nothing) => X9_2
   modifiers: X8_1 (raises the rate), X8_3 (raises the rate), X9_0 (raises the rate), X9_2
   rate = default * Function_for_reaction15_0(X8_1, X8_3, X9_0, X9_2, a2_X9_0, b_X9_2, default)
16. reaction16: (nothing) => X10_0
   modifiers: X10_0, X10_1, X10_2, X10_3, X8_1, X8_3, X9_0, X9_2
   rate = default * Function_for_reaction16_1_0(X10_0, X10_1, X10_2, X10_3, X8_1, X8_3, X9_0, X9_2, Y2, a1_X10_0, a2_X10_0, a_X6_Y2, b_X10_1, b_X10_2, default)
17. reaction17: (nothing) => X10_1
   modifiers: X10_0 (raises the rate), X10_1, X10_2, X10_3 (raises the rate), X8_1 (lowers the rate), X8_3 (lowers the rate), X9_0 (lowers the rate), X9_2 (raises the rate)
   rate = default * Function_for_reaction17_1_0(X10_0, X10_1, X10_2, X10_3, X8_1, X8_3, X9_0, X9_2, Y2, a1_X10_0, a_X10_1, a_X6_Y2, b_X10_1, b_X10_2, default)
18. reaction18: (nothing) => X10_2
   modifiers: X10_0 (raises the rate), X10_1 (lowers the rate), X10_2, X10_3 (raises the rate), X8_1 (raises the rate), X8_3 (raises the rate), X9_0 (raises the rate), X9_2 (lowers the rate)
   rate = default * Function_for_reaction18_1_0(X10_0, X10_1, X10_2, X10_3, X8_1, X8_3, X9_0, X9_2, Y2, a2_X10_0, a_X10_2, a_X6_Y2, b_X10_1, b_X10_2, default)
19. reaction19: (nothing) => X10_3
   modifiers: X10_0, X10_1, X10_2, X10_3, X8_1, X8_3, X9_0, X9_2
   rate = default * Function_for_reaction19_1_0(X10_0, X10_1, X10_2, X10_3, X8_1, X8_3, X9_0, X9_2, Y2, a_X10_1, a_X10_2, a_X6_Y2, b_X10_1, b_X10_2, default)
20. reaction20: (nothing) => X11_0
   modifiers: X10_0 (raises the rate), X10_1 (lowers the rate), X10_2 (lowers the rate), X10_3 (lowers the rate), X11_0, X11_1 (raises the rate), X11_2 (raises the rate), X5_0 (lowers the rate), X9_0 (raises the rate), X9_2 (lowers the rate)
   rate = default * Function_for_reaction20_1_0(X10_0, X10_1, X10_2, X10_3, X11_0, X11_1, X11_2, X5_0, X9_0, X9_2, Y2, a1_X11_0, a2_X11_0, a_X6_Y2, b_X11_1, b_X11_2, default)
21. reaction21: (nothing) => X11_1
   modifiers: X10_0 (lowers the rate), X10_1 (raises the rate), X10_2 (raises the rate), X10_3 (raises the rate), X11_0 (raises the rate), X11_1, X11_3 (raises the rate), X5_0 (lowers the rate), X9_0 (lowers the rate), X9_2 (raises the rate)
   rate = default * Function_for_reaction21_1_0(X10_0, X10_1, X10_2, X10_3, X11_0, X11_1, X11_3, X5_0, X9_0, X9_2, Y2, a1_X11_0, a_X6_Y2, b_X11_1, b_X11_2, default)
22. reaction22: (nothing) => X11_2
   modifiers: X10_0, X10_1, X10_2, X10_3, X11_0 (raises the rate), X11_2, X11_3 (raises the rate), X5_0 (raises the rate), X9_0, X9_2
   rate = default * Function_for_reaction22_1_0(X10_0, X10_1, X10_2, X10_3, X11_0, X11_2, X11_3, X5_0, X9_0, X9_2, Y2, a2_X11_0, a_X6_Y2, b_X11_1, b_X11_2, default)
23. reaction23: (nothing) => X11_3
   modifiers: X10_0, X10_1, X10_2, X10_3, X11_1, X11_2, X11_3, X5_0, X9_0, X9_2
   rate = default * Function_for_reaction23_1_0(X10_0, X10_1, X10_2, X10_3, X11_1, X11_2, X11_3, X5_0, X9_0, X9_2, Y2, a1_X11_0, a2_X11_0, a_X6_Y2, b_X11_1, b_X11_2, default)
24. reaction24: (nothing) => X12_0
   modifiers: X10_0, X10_1, X10_2, X10_3, X12_0, X12_1, X9_0, X9_2
   rate = default * Function_for_reaction24_1_0(X10_0, X10_1, X10_2, X10_3, X12_0, X12_1, X9_0, X9_2, Y2, a_X12_0, a_X6_Y2, b_X12_1, default)
25. reaction25: (nothing) => X12_1
   modifiers: X10_0, X10_1, X10_2, X10_3, X12_0, X12_1, X9_0, X9_2
   rate = default * Function_for_reaction25_1_0(X10_0, X10_1, X10_2, X10_3, X12_0, X12_1, X9_0, X9_2, Y2, a_X12_0, a_X6_Y2, b_X12_1, default)

Rules and equations
- TSC1_TSC2_pT1462_obs = ModelValue_111 * X9_2
- Akt_pS473_obs = ModelValue_110 * X8_2 + ModelValue_110 * X8_3
- Akt_pT308_obs = ModelValue_109 * X8_1 + ModelValue_109 * X8_3
- IRS1_pS636_639_obs = ModelValue_117 * X2_2
- p70_S6K_pT229_obs = ModelValue_116 * X11_2 + ModelValue_116 * X11_3
- p70_S6K_pT389_obs = ModelValue_115 * X11_1 + ModelValue_115 * X11_3
- fourEBP1_pT37_46_obs = ModelValue_114 * X12_1
- PRAS40_pT246_obs = ModelValue_112 * X10_2 + ModelValue_112 * X10_3
- PRAS40_pS183_obs = ModelValue_113 * X10_1 + ModelValue_113 * X10_3

Functions
- Function_for_reaction2_0(X1_0, X1_1, Y1, default) = (X1_0 * Y1 - X1_1) / default
- Function_for_reaction3_0(X11_1, X11_3, X1_1, X2_0, X2_2, a1_X2_0, b_X2_2, default) = (X2_2 * b_X2_2 - X1_1 * X2_0 - X2_0 * a1_X2_0 * (X11_1 + X11_3)) / default
- Function_for_reaction1_0(X1_0, X1_1, Y1, default) = (X1_1 - X1_0 * Y1) / default
- Function_for_reaction6_0(X2_1, X4_0, X4_1, Y3, Y4, a_X4_0, b_X4_1, default, k_stress_1) = (X4_1 * b_X4_1 + X4_0 * (X2_1 * a_X4_0 + Y3 * k_stress_1) * (Y4 - 1)) / default
- Function_for_reaction5_0(X11_1, X11_3, X2_0, X2_1, X2_2, a1_X2_0, b_X2_2, default) = (X2_1 * (X11_1 + X11_3) - X2_2 * b_X2_2 + X2_0 * a1_X2_0 * (X11_1 + X11_3)) / default
- Function_for_reaction10_0(X4_1, X5_1, X8_0, X8_1, X8_2, Y3, Y5, a1_X8_0, a2_X8_0, b_X8_1, b_X8_2, default, k_stress_2) = (X8_1 * b_X8_1 + X8_2 * b_X8_2 + X8_0 * (0.83 * Y5 - 1) * (X4_1 * a2_X8_0 + Y3 * k_stress_2) + X5_1 * X8_0 * a1_X8_0 * (0.83 * Y5 - 1)) / default
- Function_for_reaction9_0(X4_1, X5_0, X5_1, a_X5_0, b_X5_1, default) = (X4_1 * X5_0 * a_X5_0 - X5_1 * b_X5_1) / default
- Function_for_reaction7_0(X2_1, X4_0, X4_1, Y3, Y4, a_X4_0, b_X4_1, default, k_stress_1) = ((-X4_1) * b_X4_1 - X4_0 * (X2_1 * a_X4_0 + Y3 * k_stress_1) * (Y4 - 1)) / default
- Function_for_reaction4_0(X11_1, X11_3, X1_1, X2_0, X2_1, default) = (X1_1 * X2_0 - X2_1 * (X11_1 + X11_3)) / default
- Function_for_reaction8_0(X4_1, X5_0, X5_1, a_X5_0, b_X5_1, default) = (X5_1 * b_X5_1 - X4_1 * X5_0 * a_X5_0) / default
- Function_for_reaction13_0(X4_1, X5_1, X8_1, X8_2, X8_3, Y5, a1_X8_0, a2_X8_0, b_X8_1, b_X8_2, default) = ((-X8_3) * b_X8_1 - X8_3 * b_X8_2 - 2 * X4_1 * X8_1 * a1_X8_0 * (0.83 * Y5 - 1) - 2 * X5_1 * X8_2 * a2_X8_0 * (0.83 * Y5 - 1)) / default
- Function_for_reaction11_0(X4_1, X5_1, X8_0, X8_1, X8_3, Y5, a1_X8_0, b_X8_1, b_X8_2, default) = (X8_3 * b_X8_2 - X8_1 * b_X8_1 + 2 * X4_1 * X8_1 * a1_X8_0 * (0.83 * Y5 - 1) - X5_1 * X8_0 * a1_X8_0 * (0.83 * Y5 - 1)) / default
- Function_for_reaction12_0(X4_1, X5_1, X8_0, X8_2, X8_3, Y3, Y5, a2_X8_0, b_X8_1, b_X8_2, default, k_stress_2) = (X8_3 * b_X8_1 - X8_2 * b_X8_2 - X8_0 * (0.83 * Y5 - 1) * (X4_1 * a2_X8_0 + Y3 * k_stress_2) + 2 * X5_1 * X8_2 * a2_X8_0 * (0.83 * Y5 - 1)) / default
- Function_for_reaction14_0(X8_1, X8_3, X9_0, X9_2, a2_X9_0, b_X9_2, default) = (X9_2 * b_X9_2 - X9_0 * a2_X9_0 * (X8_1 + X8_3)) / default
- Function_for_reaction15_0(X8_1, X8_3, X9_0, X9_2, a2_X9_0, b_X9_2, default) = (X9_0 * a2_X9_0 * (X8_1 + X8_3) - X9_2 * b_X9_2) / default
- Function_for_reaction21_1_0(X10_0, X10_1, X10_2, X10_3, X11_0, X11_1, X11_3, X5_0, X9_0, X9_2, Y2, a1_X11_0, a_X6_Y2, b_X11_1, b_X11_2, default) = (X11_3 * b_X11_2 - X11_1 * b_X11_1 + X11_0 * (Y2 * a_X6_Y2 + a1_X11_0 * (X10_0 / (X10_0 + X10_1 + X10_2 + X10_3) - 1) * (X9_0 / (X9_0 + X9_2) - 1)) - 2 * X11_1 * X5_0 * a1_X11_0) / default
- Function_for_reaction16_1_0(X10_0, X10_1, X10_2, X10_3, X8_1, X8_3, X9_0, X9_2, Y2, a1_X10_0, a2_X10_0, a_X6_Y2, b_X10_1, b_X10_2, default) = (X10_1 * b_X10_1 + X10_2 * b_X10_2 - X10_0 * (Y2 * a_X6_Y2 + a1_X10_0 * (X10_0 / (X10_0 + X10_1 + X10_2 + X10_3) - 1) * (X9_0 / (X9_0 + X9_2) - 1)) - X10_0 * a2_X10_0 * (X8_1 + X8_3)) / default
- Function_for_reaction17_1_0(X10_0, X10_1, X10_2, X10_3, X8_1, X8_3, X9_0, X9_2, Y2, a1_X10_0, a_X10_1, a_X6_Y2, b_X10_1, b_X10_2, default) = (X10_3 * b_X10_2 - X10_1 * b_X10_1 + X10_0 * (Y2 * a_X6_Y2 + a1_X10_0 * (X10_0 / (X10_0 + X10_1 + X10_2 + X10_3) - 1) * (X9_0 / (X9_0 + X9_2) - 1)) - X10_1 * a_X10_1 * (X8_1 + X8_3)) / default
- Function_for_reaction22_1_0(X10_0, X10_1, X10_2, X10_3, X11_0, X11_2, X11_3, X5_0, X9_0, X9_2, Y2, a2_X11_0, a_X6_Y2, b_X11_1, b_X11_2, default) = (X11_3 * b_X11_1 - X11_2 * b_X11_2 - X11_2 * (Y2 * a_X6_Y2 + 2 * a2_X11_0 * (X10_0 / (X10_0 + X10_1 + X10_2 + X10_3) - 1) * (X9_0 / (X9_0 + X9_2) - 1)) + X11_0 * X5_0 * a2_X11_0) / default
- Function_for_reaction23_1_0(X10_0, X10_1, X10_2, X10_3, X11_1, X11_2, X11_3, X5_0, X9_0, X9_2, Y2, a1_X11_0, a2_X11_0, a_X6_Y2, b_X11_1, b_X11_2, default) = (X11_2 * (Y2 * a_X6_Y2 + 2 * a2_X11_0 * (X10_0 / (X10_0 + X10_1 + X10_2 + X10_3) - 1) * (X9_0 / (X9_0 + X9_2) - 1)) - X11_3 * b_X11_2 - X11_3 * b_X11_1 + 2 * X11_1 * X5_0 * a1_X11_0) / default
- Function_for_reaction24_1_0(X10_0, X10_1, X10_2, X10_3, X12_0, X12_1, X9_0, X9_2, Y2, a_X12_0, a_X6_Y2, b_X12_1, default) = (X12_1 * b_X12_1 - X12_0 * (Y2 * a_X6_Y2 + a_X12_0 * (X10_0 / (X10_0 + X10_1 + X10_2 + X10_3) - 1) * (X9_0 / (X9_0 + X9_2) - 1))) / default
- Function_for_reaction18_1_0(X10_0, X10_1, X10_2, X10_3, X8_1, X8_3, X9_0, X9_2, Y2, a2_X10_0, a_X10_2, a_X6_Y2, b_X10_1, b_X10_2, default) = (X10_3 * b_X10_1 - X10_2 * b_X10_2 - X10_2 * (Y2 * a_X6_Y2 + a_X10_2 * (X10_0 / (X10_0 + X10_1 + X10_2 + X10_3) - 1) * (X9_0 / (X9_0 + X9_2) - 1)) + X10_0 * a2_X10_0 * (X8_1 + X8_3)) / default
- Function_for_reaction25_1_0(X10_0, X10_1, X10_2, X10_3, X12_0, X12_1, X9_0, X9_2, Y2, a_X12_0, a_X6_Y2, b_X12_1, default) = (X12_0 * (Y2 * a_X6_Y2 + a_X12_0 * (X10_0 / (X10_0 + X10_1 + X10_2 + X10_3) - 1) * (X9_0 / (X9_0 + X9_2) - 1)) - X12_1 * b_X12_1) / default
- Function_for_reaction19_1_0(X10_0, X10_1, X10_2, X10_3, X8_1, X8_3, X9_0, X9_2, Y2, a_X10_1, a_X10_2, a_X6_Y2, b_X10_1, b_X10_2, default) = (X10_2 * (Y2 * a_X6_Y2 + a_X10_2 * (X10_0 / (X10_0 + X10_1 + X10_2 + X10_3) - 1) * (X9_0 / (X9_0 + X9_2) - 1)) - X10_3 * b_X10_2 - X10_3 * b_X10_1 + X10_1 * a_X10_1 * (X8_1 + X8_3)) / default
- Function_for_reaction20_1_0(X10_0, X10_1, X10_2, X10_3, X11_0, X11_1, X11_2, X5_0, X9_0, X9_2, Y2, a1_X11_0, a2_X11_0, a_X6_Y2, b_X11_1, b_X11_2, default) = (X11_1 * b_X11_1 + X11_2 * b_X11_2 - X11_0 * (Y2 * a_X6_Y2 + a1_X11_0 * (X10_0 / (X10_0 + X10_1 + X10_2 + X10_3) - 1) * (X9_0 / (X9_0 + X9_2) - 1)) - X11_0 * X5_0 * a2_X11_0) / default

Parameters
a1_X10_0 = 1.0488e-05; a1_X11_0 = 0.106711; a1_X2_0 = 0.00149765; a1_X8_0 = 0.584038; a2_X10_0 = 0.196798; a2_X11_0 = 1e-05; a2_X8_0 = 0.210752; a2_X9_0 = 0.021622; a_X10_1 = 1e-05; a_X10_2 = 10; a_X12_0 = 0.19834; a_X4_0 = 0.000111095
a_X5_0 = 10; a_X6_Y2 = 1e-05; b_X10_1 = 0.00263738; b_X10_2 = 0.0119596; b_X11_1 = 0.182804; b_X11_2 = 0.224858; b_X12_1 = 0.0102135; b_X2_2 = 0.106215; b_X4_1 = 1.08358e-05; b_X5_1 = 0.0778331; b_X8_1 = 0.0462909; b_X8_2 = 0.0100376
b_X9_2 = 0.0369559; init_X10_0_MCF7_Wm = 0.00429916; init_X10_1_MCF7_Wm = 0.13621; init_X10_2_MCF7_Wm = 0.00138421; init_X11_0_MCF7_Wm = 0.133372; init_X11_1_MCF7_Wm = 0.00128923; init_X11_2_MCF7_Wm = 0.00273944; init_X12_0_MCF7_Wm = 3.41855; init_X12_1_MCF7_Wm = 0.407625; init_X2_0_MCF7_Wm = 10; init_X2_2_MCF7_Wm = 0.000222472; init_X5_0_MCF7_Wm = 10
init_X8_0_MCF7_Wm = 1.00695e-05; init_X8_1_MCF7_Ars = 0.156264; init_X8_1_MCF7_WmFr = 1; init_X8_2_MCF7_Ars = 0.0583424; init_X8_2_MCF7_WmFr = 0.0180003; init_X9_0_MCF7_Wm = 2.67747; init_X9_2_MCF7_Wm = 0.0119987; k_stress_1 = 10; k_stress_2 = 0.01; Y1 = 0; Y2 = 1; Y3 = 1
Y4 = 1; Y5 = 0; scale_Akt_pT308 = 1.54626; scale_Akt_pT473 = 11.9261; scale_TSC1_TSC2_pT1462 = 2.71349; scale_PRAS40_pT246 = 10.1154; scale_PRAS40_pS183 = 3.98429; scale_fourEBP1_pT37_46 = 0.996686; scale_p70_S6K_pT389 = 86.0602; scale_p70_S6K_pT229 = 74.7402; scale_IRS1_pS636_639 (scale_IRS1_pS636-639) = 997.421; ModelValue_109 (Initial for scale_Akt_pT308) = 1.54626
ModelValue_110 (Initial for scale_Akt_pT473) = 11.9261; ModelValue_117 (Initial for scale_IRS1_pS636-639) = 997.421; ModelValue_113 (Initial for scale_PRAS40_pS183) = 3.98429; ModelValue_112 (Initial for scale_PRAS40_pT246) = 10.1154; ModelValue_111 (Initial for scale_TSC1_TSC2_pT1462) = 2.71349; ModelValue_114 (Initial for scale_fourEBP1_pT37_46) = 0.996686; ModelValue_116 (Initial for scale_p70_S6K_pT229) = 74.7402; ModelValue_115 (Initial for scale_p70_S6K_pT389) = 86.0602

Initial assignments
- X2_0 = init_X2_0_MCF7_Wm
- X2_2 = init_X2_2_MCF7_Wm
- X5_0 = init_X5_0_MCF7_Wm
- X8_0 = init_X8_0_MCF7_Wm
- X8_1 = init_X8_1_MCF7_Ars * init_X8_1_MCF7_WmFr
- X8_2 = init_X8_2_MCF7_Ars * init_X8_2_MCF7_WmFr
- X9_0 = init_X9_0_MCF7_Wm
- X9_2 = init_X9_2_MCF7_Wm
- X10_0 = init_X10_0_MCF7_Wm
- X10_1 = init_X10_1_MCF7_Wm
- X10_2 = init_X10_2_MCF7_Wm
- X11_0 = init_X11_0_MCF7_Wm
- X11_1 = init_X11_1_MCF7_Wm
- X11_2 = init_X11_2_MCF7_Wm
- X12_0 = init_X12_0_MCF7_Wm
- X12_1 = init_X12_1_MCF7_Wm
- ModelValue_109 = scale_Akt_pT308
- ModelValue_110 = scale_Akt_pT473
- ModelValue_117 = scale_IRS1_pS636_639
- ModelValue_113 = scale_PRAS40_pS183
- ModelValue_112 = scale_PRAS40_pT246
- ModelValue_111 = scale_TSC1_TSC2_pT1462
- ModelValue_114 = scale_fourEBP1_pT37_46
- ModelValue_116 = scale_p70_S6K_pT229
- ModelValue_115 = scale_p70_S6K_pT389